Alnumycin biosynthetic gene cluster (DoBISCUIT) (part 1 of 2)

Organism: Streptomyces sp. CM020; strain CM020

Genes, in cluster order
- alnR1 (Alnu_00010, EU852062 7-513, +): putative MarR family transcriptional regulator. 4.1 transcriptional regulator
- aln1 (Alnu_00020, EU852062 1178-483, -): putative nucleotidyltransferase. coenzyme F420; 5.1 general function; EC 2.7.7.-
  PMID 18940666: Characterization of the alnumycin gene cluster reveals unusual gene products for pyran ring formation and dioxan biosynthesis. (Chem Biol. , 2008) Curator's comment: alnumycin gene clusterのクローニング、シークエンス。 aln2-alnT2の領域をS.albusに導入して、alnumycin産生されることを確認している。 この結果からalnR1 and aln1はalnumycin生合成に絶対的に必要ではないが、それでもnative hostでの関与は除外できない、と述べられている。 Aln1: Unknown Related Reference ACC A0QUZ4 PmId PMID 17660436: Mycobacterium smegmatis mc2 155 fbiC and MSMEG_2392 are involved in triphenylmethane dye decolorization and coenzyme F420 biosynthesis. (Microbiology. , 2007) Curator's comment: Blast 46th, id40%, 3e-16 Mycobacterium smegmatis_cofC(MSMEG_2392) 2-phospho-L-lactate guanylyltransferase(EC 2.7.7.68) ふつうはtriphenylmethane dyesに耐性のあるMycobacteriumの、脱色できないmutantから同定された遺伝子が、7,8-didemethyl-8-hydroxy-5-deazariboflavin(FO) synthase_fbiC ortholog と MSMEG_2392。 fbiC mutantは、coenzyme F420 も FO も欠いている。 MSMEG_2392 mutantsは、FOは含むが、coenzyme F420を欠く。 またこのmutant株は、redox-cycling agentsであるplumbagin and menadioneによってもたらされる酸化ストレスにも敏感。補完された株で回復。 これらの結果から、MSMEG_2392はcoenzyme F420の生合成に関与することが示された。
- aln2 (Alnu_00030, EU852062 1701-1183, -): hypothetical protein. 5.4 hypothetical protein
- alnJ (Alnu_00040, EU852062 1823-2077, +): putative acyl carrier protein. 2.2 modification addition of starter unit
  domain order (lower case is inactive): ACP
  PMID 18940666: Characterization of the alnumycin gene cluster reveals unusual gene products for pyran ring formation and dioxan biosynthesis. (Chem Biol. , 2008) Curator's comment: alnumycin gene clusterのクローニング、シークエンス。 aln2-alnT2の領域をS.albusに導入して、alnumycin産生されることを確認している。 AlnJ: Starter unit acyl carrier protein AlnIJKは、alnumycinの構造から推測されるC4 butyryl-CoA starter unitの合成に関与する、と配列解析から提唱。各タンパクは同じ鎖長のfrenolicinを生合成経路に見られるものと似ている。 R1128と類似した様式でstarter生合成をすると示唆される。 Related Reference ACC O68916 NITE Fren_00100 PmId PMID 12767243: Ketosynthases in the initiation and elongation modules of aromatic polyketide synthases have orthogonal acyl carrier protein specificity. (Biochemistry. , 2003) Curator's comment: Blast 2nd, id56%, 4e-18 Streptomyces roseofulvus_frnJ Acyl carrier protein ・2 priming KSs = ZhuH, FrenI ・2 elongation KSs(+CLF) = actI-ORF1+ORF2, tcmK+L ・6 ACPs = FrenN, FrenJ, ZhuN, ZhuG, Gra-ORF3, DpsG ・MAT を発現、精製して、組み合わせによる活性を確認している。 priming KSであるFrenI は、priming ACPであるFrenJ, ZhuGの存在下でacyl transfer活性が高いが、 minimal PKSのACPであるFrenN, ZhuN, DpsGの存在下では検出されない。 ACC Q9F6D5 NITE R1128_00070 PmId PMID 11732905: In vitro reconstitution and analysis of the chain initiating enzymes of the R1128 polyketide synthase. (Biochemistry. , 2001) PMID 12767243: Ketosynthases in the initiation and elongation modules of aromatic polyketide synthases have orthogonal acyl carrier protein specificity. (Biochemistry. , 2003) PMID 19292437: Biosynthesis of aromatic polyketides in bacteria. (Acc Chem Res. , 2009) 
- alnK (Alnu_00050, EU852062 3303-2059, -): putative acyl-ACP thioesterase. type II thioesterase non-acetate starter unit; 1.4 Other
- alnL (Alnu_00060, EU852062 3481-4746, +): polyketide synthase beta-ketoacyl synthase subunit. type II PKS; 1.1 PKS
  domain order (lower case is inactive): KS
  PMID 18940666: Characterization of the alnumycin gene cluster reveals unusual gene products for pyran ring formation and dioxan biosynthesis. (Chem Biol. , 2008) Curator's comment: alnumycin gene clusterのクローニング、シークエンス。 aln2-alnT2の領域をS.albusに導入して、alnumycin産生されることを確認している。 AlnL: Ketoacyl synthase alpha 配列解析からminimal PKSのKS subunitであると提唱されている。 starter and minimal PKSをコードする遺伝子は、同じ鎖長のfrenolicinの相当する遺伝子と最も相同性あり。 Related Reference ACC Q54173 NITE Urd_00120 PmId PMID 7592377: Cloning and characterization of a polyketide synthase gene from Streptomyces fradiae Tu2717, which carries the genes for biosynthesis of the angucycline antibiotic urdamycin A and a gene probably involved in its oxygenation. (J Bacteriol. , 1995) Curator's comment: Blast 4th, id77%, 0.0 Streptomyces fradiae_urdA Putative ketoacyl synthase [Urd_00120]polyketide synthase beta-ketoacyl synthase subunit urdEFABCDを含むcosmid purd8をS.lividans TK24へ導入すると、urdamycin抵抗性を獲得。 urdamycin産生株S.fradiae Tu2717染色体から、urdE-C末+urdFABを含むfragment g領域を削除するとurdamycin産生不可。 AA配列解析で、UrdAはPKS gene clustersのbeta-ketoacyl synthasesに高い類似性あり。 UrdAとUrdBはid36%で似ているが、UrdBにはないactive site cysteineをUrdAは持っている。 TcmK ketoacyl synthase or TcmL chain length factorのどちらかを障害してtetracenomycin C非産生にしたStreptomyces glaucescensのmutantで、urdFABを異種性発現したらどちらのmutantも相補され、tetracenomycin Cを産生できた。
- alnM (Alnu_00070, EU852062 4743-6029, +): polyketide synthase chain length factor subunit. type II PKS; 1.1 PKS
  domain order (lower case is inactive): CLF
  PMID 18940666: Characterization of the alnumycin gene cluster reveals unusual gene products for pyran ring formation and dioxan biosynthesis. (Chem Biol. , 2008) Curator's comment: alnumycin gene clusterのクローニング、シークエンス。 aln2-alnT2の領域をS.albusに導入して、alnumycin産生されることを確認している。 AlnM: Ketoacyl synthase beta 配列解析から、minimal PKSのKS-beta(CLF) subunitであると提唱されている。 starter and minimal PKSをコードする遺伝子は、同じ鎖長のfrenolicinの相当する遺伝子と最も相同性あり。 Related Reference ACC Q9KHK5 NITE Enter_00100 PmId PMID 15123240: Context-dependent behavior of the enterocin iterative polyketide synthase; a new model for ketoreduction. (Chem Biol. , 2004) PMID 17704772: Enzymatic total synthesis of enterocin polyketides. (Nat Chem Biol. , 2007) Curator's comment: Blast 3rd, id64%, 1e-141 Streptomyces maritimus_encB Putative keto synthase beta EncB [Enter_00100]polyketide synthase chain length factor subunit cluster報告をふまえ、encBはminimal PKS genesのひとつとして異種性発現に使用されている。 ACC Q02062 NITE Actino_00190 PmId PMID 10519556: A chain initiation factor common to both modular and aromatic polyketide synthases. (Nature. , 1999) PMID 10684659: Mechanistic analysis of a type II polyketide synthase. Role of conserved residues in the beta-ketoacyl synthase-chain length factor heterodimer. (Biochemistry. , 2000) PMID 15286722: An antibiotic factory caught in action. (Nat Struct Mol Biol. , 2004) PMID 18034463: Dissecting the component reactions catalyzed by the actinorhodin minimal polyketide synthase. (Biochemistry. , 2007) Curator's comment: Blast
- alnN (Alnu_00080, EU852062 6116-6370, +): polyketide synthase acyl carrier protein subunit. type II PKS; 1.1 PKS
  domain order (lower case is inactive): ACP
  PMID 18940666: Characterization of the alnumycin gene cluster reveals unusual gene products for pyran ring formation and dioxan biosynthesis. (Chem Biol. , 2008) Curator's comment: alnumycin gene clusterのクローニング、シークエンス。 aln2-alnT2の領域をS.albusに導入して、alnumycin産生されることを確認している。 AlnN: Acyl carrier protein 配列解析から、minimal PKSのACP subunitであると提唱されている。 starter and minimal PKSをコードする遺伝子は、同じ鎖長のfrenolicinの相当する遺伝子と最も相同性あり。 Related Reference ACC Q54996 NITE Fren_00140 PmId PMID 8468280: Genetic construction and functional analysis of hybrid polyketide synthases containing heterologous acyl carrier proteins. (J Bacteriol. , 1993) PMID 7972098: Engineered biosynthesis of novel polyketides: influence of a downstream enzyme on the catalytic specificity of a minimal aromatic polyketide synthase. (Proc Natl Acad Sci U S A. , 1994) PMID 12705828: Solution structure and backbone dynamics of the holo form of the frenolicin acyl carrier protein. (Biochemistry. , 2003) Curator's comment: Blast 2nd, id59%, 1e-16 Streptomyces roseofulvus_frnN Acyl carrier protein [Fren_00140]polyketide synthase acyl carrier protein subunit -- [PMID: 8468280](1993) pIJ5214にあるACPをfrenolicin ACPと仮定して、hybrid PKS合成に使っている。 このpIJ5214がfrenolicin clusterの報告論文[PMID:8181754]で配列解析されている。 -- [PMID:7972098](1994) minimal PKS, KR, CYCについて、act genesとfren genesを組み合わせた株での産物解析あり。 -- [PMID:12705828](2003) abstract fren holo-ACPの構造解析。
- alnP (Alnu_00090, EU852062 6389-7180, +): putative polyketide C-9 ketoreductase. 3.3 modification reduction
  PMID 18940666: Characterization of the alnumycin gene cluster reveals unusual gene products for pyran ring formation and dioxan biosynthesis. (Chem Biol. , 2008) Curator's comment: alnumycin gene clusterのクローニング、シークエンス。 aln2-alnT2の領域をS.albusに導入して、alnumycin産生されることを確認している。 AlnP: Ketoreductase 配列解析から、新生polyketideをC-9で還元するketoreductaseであると提唱されている。 Related Reference ACC Q8VWB5 PmId PMID 8157619: Nucleotide sequence of the aknA region of the aklavinone biosynthetic gene cluster of Streptomyces galilaeus. (J Bacteriol. , 1994) Curator's comment: Blast 4th, id71%, 2e-97 Streptomyces galilaeus(3AR-33)_aknA AknA 2-hydroxyaklavinone(polyketide C9の位置にOH基が残っているaklavinone)を産生するS. galilaeus ANR-58では、aknAの配列に変更がある。 ACC Q56166 NITE Jado_00110 PmId PMID 7881555: Cloning and characterization of polyketide synthase genes for jadomycin B biosynthesis in Streptomyces venezuelae ISP5230. (Microbiology. , 1994) PMID 9224566: Iterative type II polyketide synthases, cyclases and ketoreductases exhibit context-dependent behavior in the biosynthesis of linear and angular decapolyketides. (Chem Biol. , 1997) Curator's comment: Blast 20th, id65%, 5e-94 Streptomyces venezuelae Ketoreductase [DoBISCUIT]9-ketoreductase_ORF5(jadE) -- [PMID:7881555](1994) ORF5は配列解析からketoreductaseであると提唱されている。 ORF2-ORF4領域(ORF5も含まれる)を含んだplasmidの染色体DNAへの組み込みは、jadomycin B産生を激しく抑制したが、成長や胞子色素沈着には影響なし。 -- [PMID: 9224566](1997) minimal PKS + KR + CYCをjadomycin, daunorubicin, tetracenomycinのgenesで構成し、そのplasmid発現株での産物を解析。 JadEはdecaketideだ
- alnQ (Alnu_00100, EU852062 7238-8233, +): putative cyclase/dehydratase. 1st ring; 3.4 other modification
  PMID 18940666: Characterization of the alnumycin gene cluster reveals unusual gene products for pyran ring formation and dioxan biosynthesis. (Chem Biol. , 2008) Curator's comment: alnumycin gene clusterのクローニング、シークエンス。 aln2-alnT2の領域をS.albusに導入して、alnumycin産生されることを確認している。 AlnQ: Cyclase/aromatase 配列解析から、first ringのaromatizationを担うaromataseであると提唱されている。 Related Reference ACC Q02055 NITE Actino_00210 PmId PMID 11851466: Genetic Contributions to Understanding Polyketide Synthases. (Chem Rev. , 1997) Curator's comment: Blast 13th, id45%, 2e-58 Streptomyces coelicolor_actVII Actinorhodin polyketide synthase bifunctional cyclase/dehydratase [Actino_00210]cyclase/dehydratase(1st ring) -- [Pubmed登録なし]Engineered Biosynthesis of Novel Polyketides: actVII and actIV Genes Encode Aromatase and Cyclase Enzymes, Respectively. J. Am. Chem. Soc., 1994, 116 (24), pp 10855-10859 act minimal PKS, KR(actIII ), actVII, actIV の様々な組み合わせのrecombinantsによって産生されたpolyketides構造を測定。 minimal PKS = SEK4 minimal PKS + act KR = mutactin minimal PKS + act KR + actVII = SEK34 minimal PKS + act KR + actVII + actIV = DMAC ActVII は1st carbocyclic ringの2つのdehydrationsを触媒することを担うaromataseとして機能する。 ActIV は2つめのringを形成するための分子内aldol縮合を触媒するcyclaseである。 ActVII homologsは、gra, fren, tcm, gris生合成clusterにある。 ActIV homologsは、gra, fren, gris生合成clusterにある。 -- [PMID:11851466](1997) 上記PMIDなし論文がRef採用されているレビュー。 ActVII とgra, fren homologsはdidomain aromataseで、9-KRで還元されたC9-OH基を含み、2分子の水を除去をする。 対して、N末だけActVII と似ているmonodomain aromatase_tcmNは、非還元po
- alnR (Alnu_00110, EU852062 8245-9180, +): putative cyclase/dehydratase. 2nd ring; 3.4 other modification
  PMID 18940666: Characterization of the alnumycin gene cluster reveals unusual gene products for pyran ring formation and dioxan biosynthesis. (Chem Biol. , 2008) Curator's comment: alnumycin gene clusterのクローニング、シークエンス。 aln2-alnT2の領域をS.albusに導入して、alnumycin産生されることを確認している。 AlnR: Cyclase 配列解析から、管理された様式でのC-5 and C-14間のsecond ring形成を担う特異的なcyclaseであると提唱されている。 Related Reference ACC Q9X466 NITE Naphcy_00060 PmId PMID 10206788: Isolation and characterization of the naphthocyclinone gene cluster from Streptomyces arenae DSM 40737 and heterologous expression of the polyketide synthase genes. (Gene. , 1999) Curator's comment: Blast 4th, id58%, 2e-91 Streptomyces arenae_ncnE Cyclase [Naphcy_00060]cyclase/dehydratase NcnE: cyclase actIVとid55.2% ncnE + actKR, PKS, ARO → 3,8 DMAC and aloesaponarin II産生 act KR, PKS, ARO, CYCでも同じもの産生。 よってNcnE = act CYC(actIV gene) ActIVはC5-C14 2nd ring cyclizationを担う。 ACC Q93IZ0 NITE Actino_00220 PmId PMID 11851466: Genetic Contributions to Understanding Polyketide Synthases. (Chem Rev. , 1997) Curator's comment: Blast 10th, id55%, 1e-82 Streptomyces coelicolor_SCO5091 Cyclase [Actino_00220]cyclase/dehydratase_actIV(actIORF5) -- [Pubmed登録なし]Engineered Biosynthesis of Novel Polyketides: actVII and actIV Genes Encode Aromatase and Cyclase Enzymes, Respectively. J. Am. Chem. Soc., 1994, 116 (24), pp 10855-10859 act minimal PKS, KR(actIII ), actVII, actIV の様々な組み合わせのrecombinantsによって産生されたpolyketides構造を測定。 minimal PKS = SEK4 minimal PKS + act KR = mutactin minimal PKS
- alnT (Alnu_00120, EU852062 10613-9372, -): FMNH2-dependent monooxygenase. two-component system C-8 hydroxylate (finally C-7); 3.3 modification reduction
  PMID 18940666: Characterization of the alnumycin gene cluster reveals unusual gene products for pyran ring formation and dioxan biosynthesis. (Chem Biol. , 2008) PMID 22467789: Characterization of the Two-Component Monooxygenase System AlnT/AlnH Reveals Early Timing of Quinone Formation in Alnumycin Biosynthesis. (J Bacteriol. , 2012) PMID 23601640: Biosynthetic conclusions from the functional dissection of oxygenases for biosynthesis of actinorhodin and related streptomyces antibiotics. (Chem Biol. , 2013) Curator's comment: [PMID: 18940666](2008) alnumycin gene clusterのクローニング、シークエンス。 aln2-alnT2の領域をS.albusに導入して、alnumycin産生されることを確認している。 AlnT: Hydroxylase 配列解析のみ。 AlnT and AlnH pairはそれぞれactinorhodin ActVA, ActVBに似ている。 alnumycin生合成モデル経路ではC-8 hydroxylationが割り当てられている。 -- [PMID: 22467789](2012) monooxygenase alnT または flavin reductase alnHの不活化mutantsで、新規非quinoid代謝産物 thalnumycin A (ThA)、間違った真ん中の環でquinone形成している既知代謝産物K1115 A and 1,6-dihydroxy-8-propylanthraquinone (DHPA)を同定。 これらの化合物はどれも正しく形成されたpyran環を含まないので、alnumycin経路でのquinone生合成は3つ目の環(pyran環)形成より先に起こると示唆される。 AlnT, AlnH, FMN, and NADH存在下でtwo-component monooxygenase system AlnT/AlnH により、 ThA → thalnumycin B (ThB) への変換が見られた。 ThB は外側の環(1st ring)で予想されたp-hydroquinone構造を含むことを確認。 FIG 4で提唱されているStreptomyces sp. CM020でのprealnumycin生合成経路では、actinorhodinと共通な2環中間体の1st ring C-11(cluster論文に合わせるとC-8)を、AlnT/AlnHがhydroxylateしてp-hydroquinoneを形成するとされている。 配列類似性において、AlnTは実質的にはActVA-ORF5よりLndZ5に近しく関連している。LndZ5は外側の環(1st ring)のhydroxylationを担う。 -- [PMID:236016
- alnR2 (Alnu_00130, EU852062 11277-10681, -): putative TetR family transcriptional regulator. 4.1 transcriptional regulator
  PMID 18940666: Characterization of the alnumycin gene cluster reveals unusual gene products for pyran ring formation and dioxan biosynthesis. (Chem Biol. , 2008) Curator's comment: alnumycin gene clusterのクローニング、シークエンス。 aln2-alnT2の領域をS.albusに導入して、alnumycin産生されることを確認している。 AlnR2: TetR family regulator 配列解析でTetR familyのDNA binding proteinsにクラス分けされた。 Family/Domain FD IPR001647 Curator's comment: [IPR001647] Transcription regulator, TetR-like, DNA-binding, bacterial/archaeal (Domain)
- aln3 (Alnu_00140, EU852062 11401-11868, +): putative oxidoreductase. 5.1 general function
  PMID 18940666: Characterization of the alnumycin gene cluster reveals unusual gene products for pyran ring formation and dioxan biosynthesis. (Chem Biol. , 2008) PMID 22474343: Biosynthetic pathway toward carbohydrate-like moieties of alnumycins contains unusual steps for C-C bond formation and cleavage. (Proc Natl Acad Sci U S A. , 2012) Curator's comment: [PMID: 18940666](2008) lnumycin gene clusterのクローニング、シークエンス。 aln2-alnT2の領域をS.albusに導入して、alnumycin産生されることを確認している。 Aln3: Unknown 配列解析のみ。 aclacinomycin生合成clusterの機能不明タンパクAclJに似ている。 -- [PMID: 22474343](2012) cluster論文のグループがdioxane部分の形成について調査した続報。 aln3 knockout株を作成、産物解析。 Alnumycin B1, B2が新たに同定されたが、同時に少量のalnumycinも確認された。 よってAln3はalnumycin生合成に必須ではない。 また、初期予測ではAln3はAln4と共に最後の生合成ステップを触媒するとされていたが、Aln4のみで触媒できることも確認されている。 Related Reference ACC P71854 PmId PMID 16387854: Identification of a nitroimidazo-oxazine-specific protein involved in PA-824 resistance in Mycobacterium tuberculosis. (Proc Natl Acad Sci U S A. , 2006) Curator's comment: Blast 105th, id34%, 3e-14 Mycobacterium tuberculosis_ddn(Rv3547) Deazaflavin-dependent nitroreductase Rv3547は、抗結核プロドラッグPA-824のaromatic nitro基を生体内還元して感受性を得るのに必要なタンパク。配列確認、相補確認。 Rv3547 homologuesはoxazole analoguesの活性化で役割を果たすかもしれない可能性がある。 Family/Domain FD IPR004378 Curator's comment: [IPR004378] Deazaflavin-dependent nitroreductase(family) function; oxidoreductase activity
- aln4 (Alnu_00150, EU852062 11872-12936, +): NADPH-dependent oxidoreductase. dioxane moiety; 3.3 modification reduction
  PMID 18940666: Characterization of the alnumycin gene cluster reveals unusual gene products for pyran ring formation and dioxan biosynthesis. (Chem Biol. , 2008) PMID 22474343: Biosynthetic pathway toward carbohydrate-like moieties of alnumycins contains unusual steps for C-C bond formation and cleavage. (Proc Natl Acad Sci U S A. , 2012) Curator's comment: [PMID: 18940666](2008) alnumycin gene clusterのクローニング、シークエンス。 aln2-alnT2の領域をS.albusに導入して、alnumycin産生されることを確認している。 Aln4: Ketoreductase aln4 or aln5の不活化mutantはalnumycin産生をなくし、唯一の産物としてDMACに似たshunt産物K1115Aを産生する。 Aln4 aldo-keto reductaseは、actinorhodin, granaticin生合成でのC-3 keto基の代わりに、alnumycin経路ではC-15 keto基を還元すると提唱されている。 -- [PMID: 22474343](2012) cluster論文のグループがdioxane部分の形成について調査した続報。 aln4 mutantで既報のK1115Aの他に、少量のAlnumycin Bs(pyran環あり)が検出された。 Alnumycin Bs + Aln4 + NADPH から、Alnumycin Aとshunt産物Alnumycin Sが得られた。 よって、dioxane部分形成の最終ステップは、NADPH-dependent aldo-keto reductase Aln4によって触媒される、alnumycin B → final end-product alnumycin A への変換である。 [5-13C] D-riboseラベルの取り込みがC-3' と C-6'で見られることから、dioxolane ringsをもたらす2つの異なる経路が提唱されている。 基質prealnumycin, NADPH, D-ribose-5-phosphate, AlnA, AlnB, Aln6, and Aln4のOne-Pot Enzymatic Synthesisで、Alnumycin Aの合成可能。 Related Reference ACC Q9XC70 PmId PMID 16448097: A two-stage one-pot enzymatic synthesis of TDP-L-mycarose from thymidine and glucose-1-phosphate. (J Am Chem Soc. , 2006) Curator's comment: blast list外, id37.66%, 2e-40 Streptomyces fradiae_tylCII(tylC1) NDP-hexose 2,3-enoyl reductase TylCII -- [PMIDなし]B